Imipramine
Sus scrofa, Comparative Toxicogenomics Database, MeSH D007099

Interactions in context:
- FMO1 protein results in increased oxidation of Imipramine (PMID 6439199)
